Biosynthesis of unsaturated fatty acids in an unnamed organism
Subsystem of iKS1317 (BioModels BIOMD0000001087), a genome-scale metabolic model of an unnamed organism. It holds 8 reactions and 17 genes.
The model assigns no subsystems; reactions are grouped by the KEGG pathway of their KEGG reaction, so a group may be only a fragment of its pathway.

reaction | equation | compartment | EC | gene rule | PMID
3OAS180: 3-oxoacyl-[acyl-carrier-protein] synthase (n-C18:0) | H+ + Malonyl-[acyl-carrier protein] + Hexadecanoyl-[acp] => 3-Oxooctadecanoyl-[acyl-carrier protein] + acyl carrier protein + CO2 | cytoplasm | 2.3.1.179 | SCO0548 or SCO2390 or SCO1266 or SCO3248 | -
3OAR180: 3-oxoacyl-[acyl-carrier-protein] reductase (n-C18:0) | 3-Oxooctadecanoyl-[acyl-carrier protein] + H+ + NADPH <=> (R)-3-Hydroxyoctadecanoyl-[acyl-carrier protein] + NADP+ | cytoplasm | 1.1.1.100 | fabG or fabG or SCO1346 or SCO1815 or SCI8.16 or SCO3502 or fabG or SCD31.06 or SCO6264 or SCO7266 | -
3HAD180: 3-hydroxyacyl-[acyl-carrier-protein] dehydratase (n-C18:0) | (R)-3-Hydroxyoctadecanoyl-[acyl-carrier protein] => H2O + trans-octadec-2-enoyl-[acyl-carrier protein] | cytoplasm | 4.2.1.61 | - | -
EAR180x: enoyl-[acyl-carrier-protein] reductase (NADH) (n-C18:0) | H+ + NADH + trans-octadec-2-enoyl-[acyl-carrier protein] => NAD+ + Octadecanoyl-ACP (n-C18:0ACP) | cytoplasm | 1.3.1.9 | SCO1814 | -
FACOAE160: fatty-acid-CoA thioesterase (hexadecanoate) | H2O + Palmitoyl-CoA (n-C16:0CoA) => CoA + H+ + Hexadecanoate (n-C16:0) | cytoplasm | 3.1.2.22 | SCG8A.07 or SCO2773 | -
FACOAE180: fatty-acid-CoA thioesterase (octadecanoate) | H2O + Stearoyl-CoA (n-C18:0CoA) => CoA + H+ + octadecanoate (n-C18:0) | cytoplasm | 4.2.1.58 | SCG8A.07 or SCO2773 | -
FACOAE181: fatty-acid-CoA thioesterase (octadecenoate) | H2O + Octadecenoyl-CoA (n-C18:1CoA) => CoA + H+ + octadecenoate (n-C18:1) | cytoplasm | - | SCG8A.07 or SCO2773 | -
ECOAH8: 3-hydroxyacyl-CoA dehydratase (3-hydroxyoctadecanoyl-CoA) | (S)-3-Hydroxyoctadecanoyl-CoA <=> H2O + trans-Octadec-2-enoyl-CoA | cytoplasm | 1.2.1.41 | SC5F2A.15 or SCD10.16 | -